A biosynthetic gene cluster
Organism: Serratia fonticola (NCBI taxon 47917)
Biosynthetic class: NRPS, Type I
Locus: NZ_CP011254.1, positions 780776-795170
Annotation: completeness unknown, quality questionable.

Genes, in cluster order
- WN53_RS03335 (WP_024483794.1): 3-deoxy-7-phosphoheptulonate synthase. EC 2.5.1.54
- WN53_RS03340 (WP_024483795.1): FAD-dependent oxidoreductase
- WN53_RS03345 (WP_024483796.1): hypothetical protein
- WN53_RS03350 (WP_024483797.1): non-ribosomal peptide synthetase. predicted role: biosynthetic; domain order AMP-binding - PP-binding
- WN53_RS03355 (WP_024483798.1): hypothetical protein
- WN53_RS03360 (WP_024483799.1): aldehyde dehydrogenase family protein. predicted role: biosynthetic, additional; domains Aldedh
- WN53_RS03365 (WP_021179638.1): AMP-binding protein. predicted role: biosynthetic, additional; domain order AMP-binding
- WN53_RS03370 (WP_024483801.1): pyridoxal 5'-phosphate synthase. EC 1.4.3.5
- WN53_RS03375 (WP_024483802.1): PhzF family phenazine biosynthesis protein
- WN53_RS03385 (WP_046808008.1): anthranilate synthase family protein. predicted role: biosynthetic, additional
- WN53_RS03390 (WP_099049897.1): isochorismatase family protein. predicted role: biosynthetic, additional
- WN53_RS03395 (WP_174469073.1): PhzA/PhzB family protein. predicted role: biosynthetic; domains phzB
- WN53_RS03400 (WP_099049898.1): SDR family NAD(P)-dependent oxidoreductase. predicted role: biosynthetic, additional; domain order PKS_KR
- WN53_RS03405 (WP_021179632.1): VOC family protein

References: PMID 29548983

This cluster makes 1,6-phenazinedimethanol, fontizine A (MIBiG BGC0002002).

Compounds
- 1,6-phenazinedimethanol: C14H12N2O2, 240.0899 Da; SMILES C1=CC(=C2C(=C1)N=C3C(=N2)C=CC=C3CO)CO; database ids pubchem:44607162
- fontizine A